The Ubiquitin Proteasome Pathway
Proteasome inhibitors in cancer therapy. Lisa J. Crawford, et al. J Cell Commun Signal. 2011 Jun;5(2):101-110. PMC3088792, F1

The Ubiquitin Proteasome Pathway. Stage 1—Ubiquitin Tagging: An E1 ubiquitin-activating enzyme binds ubiquitin (Ub), which is then transferred to an E2 ubiquitin-conjugating enzyme. An E3 ubiquitin ligase subsequently recruits the target protein and mediates the transfer of ubiquitin to the protein. Stage 2—Proteolytic Degradation: Polyubiquitin chains target the protein for degradation by the 26S proteasome. Ubiquitin molecules are removed and the protein is unfolded and fed into the inner catalytic chamber of the 20S proteasome, where the protein is cleaved into small peptides using 3 main catalytic activities; chymotrypsin-like (CT-L), trypsin-like (T-L) and caspase-like (C-L)

Automatic matches of the figure's words to Homo sapiens gene names (unchecked): SMC3, CTAA1, LNPEP, SERPINB6, HACD1, CAP1, SORBS1, BRD4, CAP2, B3GNT2, TUBB4A, PSMA1, PSMA2, PSMA3, PSMA4, PSMA5, PSMA6, PSMA7, PSMA8, PSMB1, PSMB10, PSMB2, PSMB3, PSMB4, PSMB5, PSMB6, PSMB7, PSMB8, PSMB9, PSMC1, PSMC2, PSMC3, PSMC4, PSMC5, PSMC6, PSMD1, PSMD10, PSMD11, PSMD12, PSMD13, PSMD14, PSMD2, PSMD3, PSMD4, PSMD5, PSMD6, PSMD7, PSMD8, PSMD9, PSME1, PSME2, PSME3, PSMF1, SEM1, USP5
